Events in order:
1. Molecular initiating event: TRPA1 activation, TRPA1 Receptor [molecular level]
2. Key event: Opening of calcium channel, Calcium influx [cellular level]
3. Key event: Trigeminal nerve activation [tissue level]
4. Key event: SP (Substance P) release, Local increase of SP [cellular level]
5. Key event: Increased CGRP, neuronal release of CGRP [cellular level]
6. Key event: Increased neurokinin A (NKA) by neuronal cells [cellular level]
7. Adverse outcome: Irritation of nasal mucosa inducing sneeze reflex [tissue level]
8. Adverse outcome: Increased Respiratory irritability and Chronic Cough, [organ level]
9. Adverse outcome: Trigeminal and/or vagal nerve excitation causes Airway Hyper-responsiveness,Cough, Dyspnea [tissue level]

Causal links:
- TRPA1 activation, TRPA1 Receptor leads to Opening of calcium channel, Calcium influx (adjacent, evidence high, quantitative understanding high)
- Opening of calcium channel, Calcium influx leads to Trigeminal nerve activation (adjacent, evidence high, quantitative understanding high)
- Trigeminal nerve activation leads to SP (Substance P) release, Local increase of SP (adjacent, evidence high, quantitative understanding moderate)
- Trigeminal nerve activation leads to Increased CGRP, neuronal release of CGRP (adjacent, evidence moderate, quantitative understanding moderate)
- Trigeminal nerve activation leads to Increased neurokinin A (NKA) by neuronal cells (adjacent, evidence moderate, quantitative understanding low)
- Trigeminal nerve activation leads to Irritation of nasal mucosa inducing sneeze reflex (adjacent, evidence moderate, quantitative understanding moderate)
- SP (Substance P) release, Local increase of SP leads to Increased Respiratory irritability and Chronic Cough, (adjacent, evidence moderate, quantitative understanding moderate)
- Increased CGRP, neuronal release of CGRP leads to Increased Respiratory irritability and Chronic Cough, (adjacent, evidence moderate, quantitative understanding moderate)
- Increased neurokinin A (NKA) by neuronal cells leads to Increased Respiratory irritability and Chronic Cough, (adjacent, evidence moderate, quantitative understanding moderate)
- Increased Respiratory irritability and Chronic Cough, leads to Trigeminal and/or vagal nerve excitation causes Airway Hyper-responsiveness,Cough, Dyspnea (adjacent, evidence moderate, quantitative understanding moderate)

Prototypical stressors: Dibenzo[B,F][1,4]Oxazepine; 2-Chlorobenzalmalononitrile

Sex: Female (moderate)

Name: Volatile Organic Chemicals Activate TRPA1 Receptor to Induce Sensory Pulmonary Irritation
Adverse outcome pathway 196, AOP-Wiki. Short name: TRPA1 activation leads to pulmonary sensory irritation

Abstract:
Pulmonary irritation induced by chemical exposure can be divided into two types. One type of irritation, corrosive irritation causes inflammation from tissue destruction and appears to be limited to inhalation of industrial chemicals for example hydrochloric acid, chlorine gas, and ammonia. The second type, sensory irritation is caused by sensory stimulation mediated by activation of specific receptors located in the trigeminal nerve endings and occurs at concentrations that do not result in tissue destruction. Our focus is to develop an adverse outcome pathway (AOP) for sensory irritants. Many inhalable chemicals are sensory irritants (Alarie et al 1966, 1973, Schaper et al., 1993) that can cause physiological responses including pain, mucus production, nasal obstruction, sneezing, coughing, and decreases in respiration rate (Brunning et al., 2014). The target organ of respiratory irritants is ultimately the airways causing inflammation of the trachea, bronchitis, and bronchiolitis. A receptor present in the upper airways is the TRPA1 (transient receptor potential cation channel, subfamily A, member 1) that induces a physiological response to make the subject aware of the presence of chemicals and initiate several defensive biological responses. A wide range of chemicals activates TRPA1 (Bessac and Jordt, 2010). The activation of TRPA1 acts as a gatekeeper of inflammation/irritation and is a critical endpoint in the regulation of exposure to volatile organic chemicals (Bautista et al., 2013; Lehman et al., 2015).

Background:
Exposure to airborne pollutants can cause a number of harmful effects including irritation. Airborne pollutants are typically associated with industrial activities, cigarette smoke and automobile exhaust. However, inhalation exposure to irritant gases and vapors frequently occurs in occupational and ambient environments. Each year new and untested inhalable chemicals are added to the environment and the lack of appropriate toxic information may result in an underestimation of occupation risks due to exposure of airborne irritants. Assays or tests are needed to first determine and then characterize the potential irritant respiratory response of uncharacterized current and newly added volatile chemicals. To develop suitable assays it is necessary to understand the fundamental biochemical and physiology processes initiating the development and progression of irritation. The presented AOP is focused on the critical biochemical event, the activation of the TRP receptors, then describing the subsequent biochemical processes and pathways and how they interact with each other resulting in pulmonary irritation.

Domain of applicability:
Life Stage Applicability: Exposure to toxic gases and vapor and in particular reactive chemicals activate TRPV1, ASICs and TRPA1 and induce neurogenic inflammation and pain and coughing responses. The activation of TRPA1 and TRPV1 also stimulates the release of inflammatory peptide SP, NKA and CGRP, which play a role in the asthmatic and irritation symptoms, observed after one-time and (Caceres et al., 2009) frequent exposure to inhaled irritants. These receptors may become hyper sensitized leading to chronic airway inflammation and cough. Exposure to high levels of TRPA1 agonists can induce reactive airway dysfunction syndrome or RADS, characterized by asthma like symptoms (Brooks et al., 1985). Bessac and Jordt (2008) proposed that exposure to an irritant and hence activation of TRPA1 may sensitize TRPA1 through inflammatory pathways and thereby establishing a hypersensitivity to other reactive irritants. TRPA1 but not TRPV1 appear to play an important role in allergic airway inflammation and hyper-reactivity associated with asthma. In a mouse model of asthma, the ovalbumin challenged mouse, ovalbumin induces a Th2 directed allergic response that included increase in leukocyte in the bronchoalveolar lavage fluid, increases in inflammatory cytokines and increase mucus production. In TRPA1 (-/-) mice, however these responses to ovalbumin were significantly reduced. Treatment of mice with a tear gas and TRPA1 agonist increased CGRP, SP and neurokinin A in wild type mice with greatly reduced levels in the TRPA1 (-/-) mice appearing in the alveolar fluid. Likewise treatment of wild type mice with ovalbumin also increase increased with level of neurokinin A with a diminished level in the TRPA1 (-/-) mice. These results indicate TRPA1 has a critical role in the development of asthma after allergen challenge (Caceres et al., 2009
Taxonomic Applicability,: The data used to support the KERs in this AOP derives from experimental studies conducted in rats, knockout mice or cell cultures from fibroblasts, ovary epithelium. TRP channels are present in primary sensory neruons, and also non-nueuronal tissues including epithelium, fibroblasts, and smooth muscle (Kissin, 2008). The majority of the KEs in this AOP seem to be highly conserved across species. It is unclear if these KERs of the present AOP are also applicable for other species rather than human, primates, rats and mice.
Sex Applicability: There is definitely potential for sex applicability to play a role in airway irritation and chemical sensitization. It has been demonstrated that TRP channels in sensory neurons are regulated by prolactin, in a sex-dependent manner. Prolactin plays a role in the sensitization of TRP channels and may promote antinocioceeptive effects (Patel, et al., 2013).In female mice dorsal root ganglia neurons, TRPV1 activity was enhanced with prolactin at 10-25 ng/ml whereas male mice required >0.8-1 mcg/ml PRL. ASICs activity has also been shown to be upregulated by prolactin in female rats (Li et al., 2016). 

Essentiality of the key events:
Molecular Initiating Event Summary, Key Event Summary
Macro-molecular:
The critical importance of the activation of TRPA1 receptor in the pulmonary response to irritants is strongly supported by the results of studies (Bautista et.al., 2006; Caceres et al., 2009) with mice deficient in TRPA1 (TRPA1-/- mice). The TRPA1 -/- mice have significant lower decrease in the respiration rate and symptoms of irritation after exposure to inhalable irritants than wild type mice. Many electrophiles and oxidants are very potent irritants and covalently link to and modify and thus activate the critical receptor(s) that initiate the irritation response (Bessac and Jordt, 2010, Bautista et al., 2013). Some members of this reactive group are isocyanates, α, β-unsaturated aldehydes, heavy metals and peroxides.
Cell/Tissue:
The trigeminal chemosensory nerve endings in the nasal mucosa and airway are a first line of defense against irritant chemicals. In these nerve endings are TRP calcium ion channels, TRPV1 and TRPA1, with TRPA1 acting as the major sensor to noxious chemicals. Irritants, electrophiles, oxidants, as well as endogenous chemicals, activate TRPA1 causing an influx of Ca+2 into the nerve. This results in excitation of the trigeminal nerves and the initiation of airway reflex responses coughing, sneezing and pain. A clear time dependent relationship occurs between the activation of the receptor and Ca ion flux and the biological effects (Bessac et aal., 2008).
Reactive irritants like the isothiocyanates form adducts with thiol residues present in the receptor active site causing prolonged nerve activation (Hinman et al., 2006; Peterlin et al., 2007; Macpherson et al., 2007). The activation of TRPA1 with electrophilic irritants results in the covalent binding of the chemicals to cysteine and lysine residues of TRPA1 forming a “foreign protein” or hapten leading sensitization and enhanced responses to subsequent exposure to the irritant (Vandebriel et al., 2011).
The cellular responses include excitation of the trigeminal nerves causes the release of neuropeptides substance P, NK and CGRP that promote neurogenic inflammation, vasodilation, and fluid leakage. Substance P and NK bind to NK receptors that are expressed in the plasma membrane of cell bodies and dendrites of neurons.
Organ/Organ System:
As the irritant reach the lower airways the sensory nerve activation causing the following organ response or pulmonary responses: bronchial constriction spams and increased mucus production and further neurogenic inflammation. Increased eosinophils and T helper cells and the associated inflammatory cytokines (IL-2, Il-4, IL-10, Il-13) are observed (Caceres et al., 2009; Belvisi et al., 2011). Trigeminal activation also results in a vagal response that slows the respiration rate, which is the basis for the use of RD50, or the irritant concentration that induces a 50% decrease in respiration rates in mice (Alarie, 1981).
Individual
Exposure to irritants the activation of TRPA1 couples with its interaction with TRPV1 can eventually lead to the following organism responses or clinical manifestations: chronic cough, pain, airway inflammation, COPD and asthmatic like conditions (Bessac and Jordt, 2008, Chen and Haclos, 2015, Baraldi et al., 2010.)

Weight of evidence:
Summary Table
1. Concordance of dose-response relationships Strong in vitro dose response relationships for the activation of TRPA1 by known irritants are published in the literature. In general, a good correlation exists between the potency as measure in vitro and the irritation observed mice in as measure by the Alarie test for sensory irritation.
2. Temporal concordance among the key events and adverse effect; There is good agreement between the sequences of biochemical and physiological events leading to pulmonary irritation ( Bassec and Jordt 2009, Bessac and Jordt, 2010, Baustista et al, 2006).
3. Strength, consistency, and specificity of association of adverse effect and initiating event There is excellent strength, as well as good consistency and high specificity, of the association between the activation of TRP receptors and irritation. The critical importance of the activation of TRPA1 receptor in the pulmonary responses to irritants is strongly supported by the results of studies with mice deficient in TRPA1 (TRPA1-/- mice) (Bautista et.al., 2006; Caceres et al., 2009).
4. Biological plausibility, coherence, and consistency of the experimental evidence The in vitro, and in vivo experimental evidence is logical and consistent with the hypothesis that the activation of the TRP receptors, in particular, the activation of TRPA1 is the key initiation event in pulmonary irritation (Bautista et al 2013, Bessac and Jirdt, 2009).
5. Uncertainties, inconsistencies, and data gaps. A database containing more than 350 RD50 values that is a measure of irritation in vivo obtained from experimental animals is available (Schaper 1993) but only a few of these irritants has been tested in in vitro assays to directly measure the activation of TRPA1 (Bessac and Jordt, 2010; Bos et al., 2002, Lehmann 2016). A real gap in the information of irritation and activation by TRPA1 is the lack of potency data on the activation of TRPA1 by known irritants.

Quantitative considerations:
Summary Table
The most effective chemicals with the lowest EC50 to activate the TRPA1 calcium channel are unsurprisingly the electrophiles like tear gases, acrolein, or cinnamaldehyde (Bandell et al., 2004; Jordt et al., 2004; Macpherson et al., 2007; and Mukhopadhyaty et al., 2011). Other chemicals with higher EC50’s include hydrogen peroxide, formaldehye, and Crotonaldehyde (Mukhopadhyaty et al., 2011; Sawada et al., 2008).

Potential applications:
The AOP would be enhanced by the addition of results confirming the activation of TRPA1 by the chemicals established as irritants with reported RD50. This information would confirm what irritants and their toxicity is mediate by these biochemical processes initiated by TRPA1 activation. If a significant number of these irritants are not activators of TRP receptors, it would stimulate the search for additional biochemical mechanisms for irritants. Furthermore the additional data would permit a comparison of the RD50 and EC50 . This comparison may allow a determination if an in vitro assay for TRP activation using, for example, fibroblasts can be used determine if an uncharacterized chemical is potential chemical irritant and if the values are useful in setting exposure limits.

References:
Alarie, Y. Dose-response analysis in animal studies: prediction of human responses. Environ Health Perspect 42, 9-13 (1981).
Baraldi, P. G., Preti, D., Materazzi, S. & Geppetti, P. Transient receptor potential ankyrin 1 (TRPA1) channel as emerging target for novel analgesics and anti-inflammatory agents. J Med Chem 53, 5085-5107, doi:10.1021/jm100062h (2010).
Bautista, D. M. et al. TRPA1 mediates the inflammatory actions of environmental irritants and proalgesic agents. Cell 124, 1269-1282, doi:10.1016/j.cell.2006.02.023 (2006).
Belvisi, M. G., Dubuis, E. & Birrell, M. A. Transient receptor potential A1 channels: insights into cough and airway inflammatory disease. Chest 140, 1040-1047, doi:10.1378/chest.10-3327 (2011).
Bandell, M. et al. Noxious Cold Ion Channel TRPA1 Is Activated by Pungent Compounds and Bradykinin. Neuron 41, 849-857, doi:10.1016/S0896-6273(04)00150-3 (2004).
Bessac, B. F. & Jordt, S. E. Breathtaking TRP channels: TRPA1 and TRPV1 in airway chemosensation and reflex control. Physiology (Bethesda) 23, 360-370, doi:10.1152/physiol.00026.2008 (2008).
Bessac, B. F. & Jordt, S. E. Sensory detection and responses to toxic gases: mechanisms, health effects, and countermeasures. Proc Am Thorac Soc 7, 269-277, doi:10.1513/pats.201001-004SM (2010).
Bos, P. M., Busschers, M. & Arts, J. H. Evaluation of the sensory irritation test (Alarie test) for the assessment of respiratory tract irritation. J Occup Environ Med 44, 968-976 (2002).
Caceres, A. I. et al. A sensory neuronal ion channel essential for airway inflammation and hyperreactivity in asthma. Proc Natl Acad Sci U S A 106, 9099-9104, doi:10.1073/pnas.0900591106 (2009).
Chen, J. & Hackos, D. H. TRPA1 as a drug target--promise and challenges. Naunyn Schmiedebergs Arch Pharmacol 388, 451-463, doi:10.1007/s00210-015-1088-3 (2015).
Hinman, A., Chuang, H. H., Bautista, D. M. & Julius, D. TRP channel activation by reversible covalent modification. Proc Natl Acad Sci U S A 103, 19564-19568, doi:10.1073/pnas.0609598103 (2006).
Jordt, S.-E. et al. Mustard oils and cannabinoids excite sensory nerve fibres through the TRP channel ANKTM1. Nature 427, 260-265, doi:http://www.nature.com/nature/journal/v427/n6971/suppinfo/nature02282_S1.html (2004).
Kissin, I. Vanilloid-Induced Conduction Anelgesia: Selective, Dose-Dependent, Long-Lasting, with a Low Level of Potential Neurotoxicity. Anesthesia and analgesia 107, 271-281, doi:10.1213/ane.0b013e318162cfa3 (2008).
Kuwabara, Y., Alexeeff, G. V., Broadwin, R., and Salmon, A. G. (2007). Evaluation and application of the RD50 for determining acceptable exposure levels of airborne sensory irritants for the public. Environ Health Perspect 115(11), 1609-16.
Lehmann, R., Hatt, H. & van Thriel, C. Alternative in vitro assays to assess the potency of sensory irritants—Is one TRP channel enough? NeuroToxicology, doi:http://dx.doi.org/10.1016/j.neuro.2016.08.010.
Liu, T. T. et al. Prolactin potentiates the activity of acid-sensing ion channels in female rat primary sensory neurons. Neuropharmacology 103, 174-182, doi:10.1016/j.neuropharm.2015.07.016 (2016).
Macpherson, L. J. et al. Noxious compounds activate TRPA1 ion channels through covalent modification of cysteines. Nature 445, 541-545, doi:10.1038/nature05544 (2007).\
Moldoveanu, B., Otmishi, P., Jani, P., Walker, J., Sarmiento, X., Guardiola, J., … Yu, J. (2009). Inflammatory mechanisms in the lung. Journal of Inflammation Research, 2, 1–11.
Mukhopadhyay, I. et al. Expression of functional TRPA1 receptor on human lung fibroblast and epithelial cells. Journal of Receptors and Signal Transduction 31, 350-358, doi:10.3109/10799893.2011.602413 (2011).
Patil, M. J., Ruparel, S. B., Henry, M. A. & Akopian, A. N. Prolactin regulates TRPV1, TRPA1, and TRPM8 in sensory neurons in a sex-dependent manner: Contribution of prolactin receptor to inflammatory pain. Am. J. Physiol.-Endocrinol. Metab. 305, E1154-E1164, doi:10.1152/ajpendo.00187.2013 (2013).
Peterlin, Z., Chesler, A. & Firestein, S. A painful trp can be a bonding experience. Neuron 53, 635-638, doi:10.1016/j.neuron.2007.02.011 (2007).
Sawada, Y., Hosokawa, H., Matsumura, K. & Kobayashi, S. Activation of transient receptor potential ankyrin 1 by hydrogen peroxide. Eur J Neurosci 27, 1131-1142, doi:10.1111/j.1460-9568.2008.06093.x (2008).
Schaper, M. Development of a Database for Sensory Irritants and its Use in Establishing Occupational Exposure Limits. American Industrial Hygiene Association journal 54, 488-544, doi:10.1080/15298669391355017 (1993).
Vandebriel, R. et al. Respiratory sensitization: advances in assessing the risk of respiratory inflammation and irritation. Toxicol In Vitro 25, 1251-1258, doi:10.1016/j.tiv.2011.04.027 (2011).